Rxra, retinoid X receptor alpha (Mus musculus)

Lipid-related gene in the LIPID MAPS Proteome Database (LMP000181). Gene ID 20181. UniProt Q3UMU4, Q6LC96.

Synonyms: 9530071D11Rik; Nr2b1; RXRalpha1
Map Location: 2 A3 2 19.38 cM
Similarity: Belongs to the nuclear hormone receptor family.
Similarity: Contains nuclear receptor DNA-binding domain.
GO function: 9-cis retinoic acid receptor activity (IDA); chromatin DNA binding (IDA); DNA binding (IDA); ligand-activated sequence-specific DNA binding RNA polymerase II transcription factor activity (IDA); retinoic acid-responsive element binding (IEA); RNA polymerase II regulatory region sequence-specific DNA binding (IEA); sequence-specific DNA binding (IGI); sequence-specific DNA binding transcription factor activity (IGI); steroid hormone receptor activity (IEA); vitamin D response element binding (IEA); zinc ion binding (IEA)
GO process: camera-type eye development (IGI); cardiac muscle cell proliferation (IMP); embryo implantation (IGI); heart development (IMP); in utero embryonic development (IGI); maternal placenta development (IGI); modulation by virus of host morphology or physiology (IEA); negative regulation of transcription from RNA polymerase II promoter (IGI); peroxisome proliferator activated receptor signaling pathway (IEA); placenta development (IMP); positive regulation of transcription, DNA-templated (IGI); positive regulation of transcription from RNA polymerase II promoter (IDA); positive regulation of transcription from RNA polymerase II promoter involved in cellular response to chemical stimulus (IDA); positive regulation of translational initiation by iron (IGI); protein homotetramerization (IEA); regulation of branching involved in prostate gland morphogenesis (IMP); regulation of transcription, DNA-templated (IDA); regulation of transcription from RNA polymerase II promoter (IGI); response to retinoic acid (IEA); retinoic acid receptor signaling pathway (IDA); secretory columnal luminar epithelial cell differentiation involved in prostate glandular acinus development (IMP); ventricular cardiac muscle cell differentiation (IMP); ventricular cardiac muscle tissue morphogenesis (IMP)
GO component: nuclear chromatin (IEA); nucleus (IDA)
Domains: Nuclear hormone receptor, ligand-binding; Nuclear hormone receptor, ligand-binding, core; Nuclear/hormone receptor activator site AF-1; Retinoid X receptor/HNF4; Steroid hormone receptor; Zinc finger, NHR/GATA-type; Zinc finger, nuclear hormone receptor-type